Automatic matches of the figure's words to Homo sapiens gene names (unchecked): IRS1, PDK4, RBP1, DHRS9

Caption: Insulin signaling cascade targeted by WEE in PA treated HepG2 cells.
Paper: Edgeworthia gardneri (Wall.) Meisn. Water Extract Ameliorates Palmitate Induced Insulin Resistance by Regulating IRS1/GSK3β/FoxO1 Signaling Pathway in Human HepG2 Hepatocytes. Yi Zhang, et al. Front Pharmacol. 2019;10:1666. PMC7002394, F10
Pathway figure: Insulin signaling cascade targeted by WEE in PA treated HepG2 cells
